eNOS activation
Signed pathway graph from Reactome. Organism: Homo sapiens.

- L-arginine activates or gives rise to (+) ChEBI:16480; L-citrulline; TPN
- O2 activates or gives rise to (+) ChEBI:16480; L-citrulline; TPN
- TPNH activates or gives rise to (+) ChEBI:16480; L-citrulline; TPN
- ATP activates or gives rise to (+) ADP; Phospho-eNOS (S1177):CaM:HSP90:Phospho-Akt1
- HSP90AA1 activates or gives rise to (+) CALM1; eNOS:Caveolin-1:CaM:HSP90
- Myristoyl-CoA activates or gives rise to (+) UniProt:P29474 NOS3
- ZDHHC21 activates or gives rise to (+) UniProt:P29474 NOS3
- UniProt:P29474 NOS3 activates or gives rise to (+) UniProt:P29474 NOS3
- palmitoylated, myristoylated eNOS dimer is a complex of UniProt:P29474 NOS3
- eNOS:CaM:HSP90:Phospho-AKT1 is a complex of AKT1, eNOS:CaM:HSP90
- eNOS:CaM:HSP90:Phospho-AKT1 activates or gives rise to (+) ADP; Phospho-eNOS (S1177):CaM:HSP90:Phospho-Akt1
- Phospho-eNOS (S1177):CaM:HSP90:Phospho-Akt1 activates or gives rise to (+) TPN
- eNOS:CaM:HSP90 is a complex of eNOS:Caveolin-1:CaM:HSP90
- CAV1 is released or formed from eNOS:Caveolin-1:CaM:HSP90
- eNOS:Caveolin-1 is a complex of palmitoylated, myristoylated eNOS dimer, CAV1
- eNOS:Caveolin-1:CaM is a complex of Ca(4)CaM, eNOS:Caveolin-1
- eNOS:Caveolin-1:CaM activates or gives rise to (+) CALM1; eNOS:Caveolin-1:CaM:HSP90
- Ca(4)CaM is a complex of CALM1, Ca2+

Genes (6): AKT1, CALM1, CAV1, HSP90AA1, NOS3, ZDHHC21